Regulated operon: yhbH
Organism: Bacillus subtilis 168
Source: DBTBS 4.1

Genes
Genes Synonyms Direction Genome position Function COG ID
yhbH yzdC + 975231..976409 COG2718S

Operon evidence: Genome analysis
Reference: Noback MA, et al. (1998), Genbank Y14082

Promoters

Binding factor Regulation Location Absolute position Binding seq.(cis-element) Experimental evidence
PhoP Positive ND ND ND Pragai Z, et al. (2002): RG DB
SigE Promoter -40:+6 975104..975149 GTTTGTCAATTAAACGTGCATATGTGCATATGATGAATATAAATCT Eichenberger P, et al. (2003): AR, 5'-RACE-PCR
Feucht A, et al. (2003): AR DB RG

Terminator

Terminator sequence Absolute position Position from stop codon Free energy [kcal/mol] Downstream of
GAAAAGCCCATTTCAGGGCTTTTTTTTATTTAAT
     >>>>      <<<<
976416..976429
7..20
-7.8
yhbH
